Nfkbiz mouse PMID:18319258
Organism: Mus musculus
Type: Gene Ontology causal activity model
Gene products: Myd88, Nfkbiz

Activities:
1. activity of Nfkbiz [PMID 18319258]
   part of: gene expression [PMID 18319258]
2. activity of Myd88 [PMID 18319258]
   part of: gene expression [PMID 18319258]
3. activity of Myd88 [PMID 18319258]
   part of: chromatin organization [PMID 18319258]
4. activity of Nfkbiz [PMID 18319258]
   part of: transcription preinitiation complex assembly [PMID 18319258]
5. activity of Nfkbiz [PMID 18319258]
   part of: chromatin organization [PMID 18319258]
6. ATP-dependent histone chaperone activity, enabled by Myd88 [PMID 18319258]